MNXR179204: Dipeptide transport (met-ala) (extracellular to periplasm)

Reaction: L-met-L-ala (MNXM527788) [side 1] = L-met-L-ala (MNXM527788) [side 2]
Mass and charge balanced. Transport between compartments.
Compounds:
- L-met-L-ala (MNXM527788; seedM:cpd29700)

The same reaction in each source database:
- ModelSEED rxn30281 (Dipeptide transport (met-ala) (extracellular to periplasm); DIPEPMAtex; Dipeptide transport (met-ala)): L-met-L-ala [inside] = L-met-L-ala [outside]
